Organism: Homo sapiens
Category: Metabolite Pathway / Drug Action

Description
Nevirapine (also named as Viramune or BIRG587) is a medication that are used for the treatment of HIV/AIDS (especially HIV-1). Nevirapine binds and inhibits reverse transcriptase to create interruption on catalytic site of enzyme so that it can prevent the activities of RNA-dependent and DNA-dependent DNA polymerase, which lead to no complementary DNA (cDNA) produced.

Metabolites
Adenosine monophosphate; Adenosine triphosphate; Pyrophosphate

Reactions and transport
1. Adenosine triphosphate => Pyrophosphate + Adenosine monophosphate; in Nucleus

References
PMID 9916603

Pathway: Nevirapine Action Pathway (SMP0000743, PW000720)